iNF517: genome-scale metabolic model of Lactococcus lactis subsp. cremoris MG1363
A model in the BiGG Models knowledgebase.

The model has 754 reactions, 650 metabolites and 516 genes. Metabolites by compartment: cytosol 545, extracellular space 105.

Subsystems (reactions, genes):
- Exchange: 371, 337
- Extracellular exchange: 105, 0
- Transport: 90, 70
- Amino Acid Metabolism: 51, 41
- Nucleotide Salvage Pathways: 27, 9
- Folate Metabolism: 20, 15
- GlycolysisGluconeogenesis: 10, 13
- Cofactor and Prosthetic Group Biosynthesis: 8, 8
- Methionine Metabolism: 7, 5
- Pyruvate metabolism: 7, 13
- Alternate Carbon Metabolism: 6, 11
- Vitamins Cofactor Biosynthesis: 6, 6
- Arginine and Proline Metabolism: 5, 7
- Cysteine Metabolism: 4, 4
- Sterol Biosynthesis: 4, 4
- Cell Envelope Biosynthesis: 4, 4
- Biomass and maintenance functions: 3, 0
- Tyrosine Tryptophan and Phenylalanine Metabolism: 3, 4
- Carbohydrate Metabolism: 3, 3
- Central Metabolism: 2, 1
- Nucleotide Metabolism: 2, 3
- Valine leucine and isoleucine metabolism: 2, 1
- Glycine and Serine Metabolism: 2, 2
- Cplx Carb: 2, 2
- Transport Extracellular: 2, 6
- Alanine and aspartate metabolism: 1, 1
- Putative: 1, 1
- Putative Transporters: 1, 1
- Glutamate metabolism: 1, 1
- Other: 1, 0
- Pentose Phosphate Cycle: 1, 2
- Lipid Cell Wall Metabolism: 1, 1
- amino acid metabolism: 1, 1

Biomass reaction Biomass equation LLA specific: 0.0064 Polysaccharide units Lactis specific + 0.00074 DNA composition lactis specific + 0.00015 Lipoteichoic acid n16 with 0 38 ala and 062 gal + 0.119 Peptidoglycan + 0.004201 Protein for biomass lactis specific v3 + 0.00329 RNA biosynthesis lactis + 39.4 ATP + 0.000138 Cardiolipin lactis specific + 0.0002 Coenzyme A + 9.6e-05 Diglucosyl 1 2 diacylglycerol + 39.4 H2O + 1.3e-05 1 lysyl phosphatidyl glycerol lactis specific + 1.3e-05 Monoglucosyl 1 2 diacylglycerol + 0.002 Nicotinamide adenine dinucleotide + 6.1e-05 Phospatidylglycerol Lactis specific + 1e-05 5,6,7,8-Tetrahydrofolate + 1e-05 Thiamine diphosphate + 0.0002 Undecaprenyl diphosphate => 39.4 ADP + 39.4 H+ + 39.4 Phosphate

Biomass reaction Biomass equation LLA specific: 0.0064 Polysaccharide units Lactis specific + 0.00074 DNA composition lactis specific + 0.00015 Lipoteichoic acid n16 with 0 38 ala and 062 gal + 0.119 Peptidoglycan + 0.004201 Protein for biomass lactis specific v3 + 0.00329 RNA biosynthesis lactis + 0.000138 Cardiolipin lactis specific + 0.0002 Coenzyme A + 9.6e-05 Diglucosyl 1 2 diacylglycerol + H2O + 1.3e-05 1 lysyl phosphatidyl glycerol lactis specific + 1.3e-05 Monoglucosyl 1 2 diacylglycerol + 0.002 Nicotinamide adenine dinucleotide + 6.1e-05 Phospatidylglycerol Lactis specific + 1e-05 5,6,7,8-Tetrahydrofolate + 1e-05 Thiamine diphosphate + 0.0002 Undecaprenyl diphosphate =>